Pathway figure: Diagram of glycolysis is shown, including enzymes whose transcripts were more highly expressed in GRMD (red) or wild type dogs (green)
Paper: GRMD cardiac and skeletal muscle metabolism gene profiles are distinct. Larry W. Markham, et al. BMC Med Genomics. 2017;10:21. PMC5385041, Fig. 4
Text mining of the figure suggests these Homo sapiens genes: HK1, F2, PGM2, PGM1, FBP1, PYGB, FBP2, G6PD, BPGM, PGK1, PGD, TKT, ENO1, SLC17A5, IDH1, UPP1, MPC1, MPC2, SLC25A11, SLC25A12, GOT1, IDH2, LDHD, GOT2

Caption: Diagram of glycolysis is shown, including enzymes whose transcripts were more highly expressed in GRMD (red) or wild type dogs (green). Metabolic transporters are also shown. The information was compiled using various public databases, and the figure was produced using Protein Lounge pathway builder software (ePath3D). The hemoglobin molecule was obtained from the Protein Databank (www.rcsb.org). The embedded dog illustration showing dystrophic musculature (top left) is an original work of art produced by Dave Carlson (Carlson-Art.com). Note: Common protein symbols are shown, some of which are represented by several different synonyms or have different names for their respective transcripts. For instance, MCP1 and 2 are also called BP44 and BP44L. PFK2 is encoded by PFKFB3
